A compound

[Properties]
* Formula: C21H26O3
* Exact mass: 326.1882
* Mol weight: 326.4293

This compound is Pregna-4,16-diene-3,11,20-trione.
KEGG compound C15146

[Cross-references]
* PubChem: 17396143
* ChEBI: 79664
* NIKKAJI: J863.028C
